# IL-17 receptor-IL-25 complex

Organism: Homo sapiens
Source: CORUM
Cell line: in vitro system
Purification: electron microscopy; imaging technique
Reference: PMID 35863378

Binding of IL-25 (IL-17E) to IL-17RB induces a structural stabilization or rearrangement so that IL-17RA is able to bind to IL-17RB with high affinity (PMID: 35863378; 18768888).

Subunits (3):
- IL17RA (interleukin 17 receptor A): Interleukin-17 receptor A
- IL17RB (interleukin 17 receptor B): Interleukin-17 receptor B
- IL25 (interleukin 25): Interleukin-25

Synonyms: IL17RA-IL17RB-IL25 complex; IL-25-IL-17RB-IL-17RA complex
Functions: regulation of type 2 immune response; immune response; cytokine-mediated signaling pathway; response to cytokine; interleukin-25 receptor activity
Disease: IL-25 is a key regulator of type 2 immune responses and driver of inflammatory diseases, such as allergic asthma (PMID: 35863378)
Drugs: Brodalumab is a monoclonal antibody with high affinity to IL-17 receptor chain A (IL17RA). Thus, brodalumab blocks the biological activities of the pro-inflammatory cytokines IL-17A, IL-17F, IL-17A/F heterodimer, IL-17C, and IL-17E, resulting in inhibition of the inflammation and clinical symptoms associated with psoriasis (PMID: 31372022).
